ModelSEED biochemistry: EC 1.8.4

48 reactions.

2 GSH => 2 H+ + Oxidized glutathione
  rxn00353, rxn00353; EC 1.8.4.-; dG'0 -11.2 +/- 1.6 kcal/mol (dGPredictor); not balanced as written (CI:2)
2 GSH + Homocystine <=> Oxidized glutathione + 2 Homocysteine
  glutathione:homocystine oxidoreductase, rxn00956; EC 1.8.4.1; KEGG R01110, R01292; MetaCyc 1.8.4.1-RXN; Rhea 11464, 11465, 11466, 11467; also called glutathione-homocystine transhydrogenase
2 GSH + Homocystine <=> Oxidized glutathione + 2 Homocysteine
  Glutathione:homocystine oxidoreductase, rxn15168; EC 1.8.4.1; KEGG R01110, R01292; MetaCyc 1.8.4.1-RXN; Rhea 11464, 11465, 11466, 11467; also called glutathione-homocystine transhydrogenase; obsolete duplicate of rxn00956
2 Homocysteine => 2 GSH + Homocystine
  unnamed reaction, rxn43652; EC 1.8.4.1; MetaCyc 1.8.4.1-RXN; not balanced as written (MI:C:-20/H:-30/N:-6/O:-12/S:-2|CI:2)
2 GSH + Insulin <=> Oxidized glutathione + Insulin dithiol
  Glutathione:protein-disulfide oxidoreductase, rxn06256; EC 1.8.4.2; not balanced as written (CPDFORMERROR)
Oxidized glutathione + Protein dithiol <=> 2 GSH + Protein disulfide
  glutathione:protein-disulfide oxidoreductase, rxn06527; EC 1.8.4.2; KEGG R03915; Rhea 21064, 21065, 21066, 21067
2 GSH + glutaredoxin (oxidized) <=> Oxidized glutathione + glutaredoxin (reduced)
  glutaredoxin reductase, rxn08670; EC 1.8.4.2; BiGG GRXR
2 GSH + Insulin <=> Oxidized glutathione + Reduced insulin
  glutathione:insulin oxidoreductase, rxn11967; EC 1.8.4.2; KEGG R02824; not balanced as written (CPDFORMERROR)
2 GSH + Ox-Glutaredoxins <=> Oxidized glutathione + Red-Glutaredoxins
  glutaredoxin reductase (glutathione), rxn20612; EC 1.8.4.2; MetaCyc PRODISULFREDUCT-A-RXN
2 GSH + Protein-Disulfides <=> Oxidized glutathione + Protein-Dithiols
  protein-disulfide reductase (glutathione), rxn20613; EC 1.8.4.2; MetaCyc PRODISULFREDUCT-RXN; also called GSH-insulin transhydrogenase; glutathione-insulin transhydrogenase; glutathione-protein disulfide oxidoreductase; glutathione:protein-disulfide oxidoreductase
Oxidized glutathione + Protein dithiol <=> 2 GSH + Protein disulfide
  glutathione:protein-disulfide oxidoreductase, rxn34798; EC 1.8.4.2; KEGG R03915; Rhea 21064, 21065, 21066, 21067; obsolete duplicate of rxn06527
2 GSH + Protein-Disulfides <=> Protein-Dithiols
  unnamed reaction, rxn41172; EC 1.8.4.2; MetaCyc PRODISULFREDUCT-RXN; not balanced as written (MI:C:-20/H:-30/N:-6/O:-12/S:-2|CI:2)
CoA + Oxidized glutathione <=> GSH + CoA-glutathione
  coenzyme A:glutathione-disulfide oxidoreductase, rxn00824; EC 1.8.4.3; dG'0 -0.1 +/- 0.0 kcal/mol (openTECR); KEGG R01111; MetaCyc 1.8.4.3-RXN; Rhea 13125, 13126, 13127, 13128; also called CoA:glutathione-disulfide oxidoreductase; coenzyme A:oxidized-glutathione oxidoreductase; glutathione coenzyme A-glutathione transhydrogenase; glutathione-CoA-glutathione transhydrogenase
Sulfate + L-Cystine <=> L-Cysteine + S-sulfocysteine
  Coenzyme A:oxidized-glutathione oxidoreductase, rxn01736; EC 1.8.4.3; KEGG R02409; not balanced as written (MI:H:1/O:-1|CI:1)
Sulfate + S-Glutathionyl-L-cysteine <=> GSH + S-sulfocysteine
  R04860, rxn06800; EC 1.8.4.3; KEGG R04860; not balanced as written (MI:H:1/O:-1|CI:1)
2 GSH + Cystine <=> Oxidized glutathione + 2 Cysteine
  Glutathione:cystine oxidoreductase, rxn00822; EC 1.8.4.4; dG'0 -0.7 +/- 0.6 kcal/mol (eQuilibrator); KEGG R01109
2 GSH + L-Cystine <=> 2 L-Cysteine + Oxidized glutathione
  Glutathione:L-cystine oxidoreductase, rxn00826; EC 1.8.4.4; KEGG R01113; Rhea 12613, 12614, 12615, 12616
2 GSH + Cystine <=> 2 L-Cysteine + Oxidized glutathione
  GSH-cystine transhydrogenase, rxn17273; EC 1.8.4.4; MetaCyc 1.8.4.4-RXN; also called NADPH-dependent GSH-cystine transhydrogenase; glutathione-cystine transhydrogenase; glutathione:cystine oxidoreductase
2 L-Cysteine => 2 GSH + Cystine
  unnamed reaction, rxn41379; EC 1.8.4.4; MetaCyc 1.8.4.4-RXN; not balanced as written (MI:C:-20/H:-30/N:-6/O:-12/S:-2|CI:2)
trdrd + L-Methionine Sulfoxide <=> H2O + L-Methionine + trdox
  L-methionine-S-oxide reductase, rxn08918; EC 1.8.4.5; BiGG METSOXR1
Oxidized glutathione + [Xanthine dehydrogenase] <=> 2 GSH + [Xanthine oxidase]
  [xanthine-dehydrogenase]:glutathione-disulfide S-oxidoreductase, rxn06564; EC 1.8.4.7; KEGG R04039; not balanced as written (CPDFORMERROR)
Oxidized glutathione + Xanthine-dehydrogenases <=> 2 GSH + Xanthine-oxidases
  enzyme-thiol transhydrogenase (glutathione-disulfide), rxn17274; EC 1.8.4.7; MetaCyc 1.8.4.7-RXN; also called [xanthine-dehydrogenase]:glutathione-disulfide S-oxidoreductase; [xanthine-dehydrogenase]:oxidized-glutathione S-oxidoreductase; enzyme-thiol transhydrogenase (oxidized-glutathione); glutathione-dependent thiol:disulfide oxidoreductase; not balanced as written (CPDFORMERROR)
3-phosphoadenylylsulfate + trdrd <=> Adenosine 3-5-bisphosphate + H+ + Sulfite + trdox
  adenosine 3',5'-bisphosphate,sulfite:oxidized-thioredoxin oxidoreductase (3'-phosphoadenosine-5'-phosphosulfate -forming), rxn05239; EC 1.8.4.8; KEGG R02021; BiGG PAPR, PAPSR, PASR; also called Phosphoadenylyl-sulfate reductase (thioredoxin); adenosine 3',5'-bisphosphate,sulfite:oxidized-thioredoxin; adenosine 3',5'-bisphosphate,sulfite:oxidized-thioredoxin oxidoreductase; oxidoreductase (3'-phosphoadenosine-5'-phosphosulfate -forming)
3-phosphoadenylylsulfate + glutaredoxin (reduced) <=> Adenosine 3-5-bisphosphate + H+ + Sulfite + glutaredoxin (oxidized)
  phosphoadenylyl-sulfate reductase (glutaredoxin), rxn09069; EC 1.8.4.8; BiGG PAPSR2
Adenosine 3-5-bisphosphate + H+ + Sulfite + Ox-Thioredoxin <=> 3-phosphoadenylylsulfate + Red-Thioredoxin
  PAPS reductase, thioredoxin-dependent, rxn17275; EC 1.8.4.8; MetaCyc 1.8.4.8-RXN; also called 3'-phosphoadenylylsulfate reductase; PAPS reductase; adenosine 3',5'-bisphosphate,sulfite:oxidized-thioredoxin oxidoreductase (3'-phosphoadenosine-5'-phosphosulfate-forming); adenosine 3',5'-bisphosphate,sulfite:thioredoxin-disulfide oxidoreductase (3'-phosphoadenosine-5'-phosphosulfate-forming)
Sulfite + Ox-Thioredoxin + PAP <=> 3-phosphoadenylylsulfate + 3 H+ + Red-Thioredoxin
  PAPS reductase, rxn27490; EC 1.8.4.8; also called 3'-phosphoadenylylsulfate reductase; PAPS reductase, thioredoxin-dependent; PAPS sulfotransferase; PAdoPS reductase
3-phosphoadenylylsulfate + trdrd <=> Adenosine 3-5-bisphosphate + H+ + Sulfite + trdox
  Phosphoadenylyl-sulfate reductase (thioredoxin), rxn33736; EC 1.8.4.8; KEGG R02021; BiGG PAPR, PAPSR, PASR; also called adenosine 3',5'-bisphosphate,sulfite:oxidized-thioredoxin; adenosine 3',5'-bisphosphate,sulfite:oxidized-thioredoxin oxidoreductase; adenosine 3',5'-bisphosphate,sulfite:oxidized-thioredoxin oxidoreductase (3'-phosphoadenosine-5'-phosphosulfate -forming); oxidoreductase (3'-phosphoadenosine-5'-phosphosulfate -forming); obsolete duplicate of rxn05239
Adenosine 3-5-bisphosphate + H+ + Sulfite + Ox-Thioredoxin <=> 3-phosphoadenylylsulfate + Red-Thioredoxin
  1.8.4.8-RXN.n, rxn37904; EC 1.8.4.8; MetaCyc 1.8.4.8-RXN; also called 3'-phosphoadenylylsulfate reductase; PAPS reductase; PAPS reductase, thioredoxin-dependent; adenosine 3',5'-bisphosphate,sulfite:oxidized-thioredoxin oxidoreductase (3'-phosphoadenosine-5'-phosphosulfate-forming); obsolete duplicate of rxn17275
Sulfite + Ox-Thioredoxin + PAP <=> 3-phosphoadenylylsulfate + 3 H+ + Red-Thioredoxin
  PAPS reductase, rxn38838; EC 1.8.4.8; also called 3'-phosphoadenylylsulfate reductase; PAPS reductase, thioredoxin-dependent; PAPS sulfotransferase; PAdoPS reductase; obsolete duplicate of rxn27490
AMP + H+ + Sulfite + Oxidized glutathione <=> 2 GSH + APS
  AMP,sulfite:glutathione-disulfide oxidoreductase (adenosine-5'-phosphosulfate-forming), rxn03983; EC 1.8.4.9; KEGG R05717; MetaCyc 1.8.4.9-RXN; Rhea 14141, 14142, 14143, 14144; also called (adenosine-5'-phosphosulfate-forming); 5'-adenylylsulfate reductase; 5'-adenylylsulfate reductase (also used for EC 1.8.99.2); AMP,sulfite:glutathione-disulfide oxidoreductase
2 GSH + Adenylylselenate => AMP + 2 H+ + Oxidized glutathione + Selenite
  RXN-12721.c, rxn23130; EC 1.8.4.9; MetaCyc RXN-12721
AMP + H+ + Sulfite + Oxidized glutathione <=> 2 GSH + APS
  Adenylyl-sulfate reductase (glutathione), rxn27491; EC 1.8.4.9; KEGG R05717; MetaCyc 1.8.4.9-RXN; Rhea 14141, 14142, 14143, 14144; also called (adenosine-5'-phosphosulfate-forming); 5'-adenylylsulfate reductase; 5'-adenylylsulfate reductase (also used for EC 1.8.99.2); AMP,sulfite:glutathione-disulfide oxidoreductase; obsolete duplicate of rxn03983, rxn34797
AMP + Sulfite + Oxidized glutathione => 2 GSH + 3-phosphoadenylylsulfate
  Phosphoadenosine Phosphosulfate Reductase, rxn34005; EC 1.8.4.9; not balanced as written (MI:O:-3/P:-1|CI:1)
AMP + H+ + Sulfite + Oxidized glutathione <=> 2 GSH + APS
  AMP,sulfite:glutathione-disulfide oxidoreductase (adenosine-5'-phosphosulfate-forming), mitochondria, rxn34797; EC 1.8.4.9; KEGG R05717; MetaCyc 1.8.4.9-RXN; Rhea 14141, 14142, 14143, 14144; also called (adenosine-5'-phosphosulfate-forming); 5'-adenylylsulfate reductase; 5'-adenylylsulfate reductase (also used for EC 1.8.99.2); AMP,sulfite:glutathione-disulfide oxidoreductase; obsolete duplicate of rxn03983, rxn27491
APS + trdrd <=> AMP + H+ + Sulfite + trdox
  AMP,sulfite:thioredoxin-disulfide oxidoreductase(adenosine-5'-phosphosulfate-forming), rxn05256; EC 1.8.4.10; KEGG R07176; BiGG APSPTi, APSR; also called AMP,sulfite:thioredoxin-disulfide; Adenylylsulfate (APS)reductase (aerobic); adenylylsulfate reductase; oxidoreductase(adenosine-5'-phosphosulfate-forming)
AMP + H+ + Sulfite + Ox-Thioredoxin <=> APS + Red-Thioredoxin
  adenylyl-sulfate reductase (thioredoxin), rxn22316; EC 1.8.4.10; MetaCyc RXN-12019; also called AMP,sulfite:thioredoxin-disulfide oxidoreductase (adenosine-5'-phosphosulfate-forming); adenylylsulfate reductase thioredoxin dependent; thioredoxin-dependent 5'-adenylylsulfate reductase
H2O + trdox + Peptide-L-methionine <=> trdrd + Peptide-L-methionine (S)-S-oxide
  peptide-L-methionine:thioredoxin-disulfide S-oxidoreductase [L-methionine (S)-S-oxide-forming], rxn06595; EC 1.8.4.11; KEGG R04120; also called [L-methionine (S)-S-oxide-forming]; peptide-L-methionine:thioredoxin-disulfide S-oxidoreductase
H2O + L-Methionine + trdox <=> trdrd + L-Methionine (S)-S-oxide
  L-methionine:thioredoxin-disulfide S-oxidoreductase, rxn07437; EC 1.8.4.11, 1.8.4.13; KEGG R07606
H2O + L-Methionine + Ox-Thioredoxin <=> L-Methionine (S)-S-oxide + Red-Thioredoxin
  peptide methionine sulfoxide reductase, rxn17271; EC 1.8.4.11, 1.8.4.13; MetaCyc 1.8.4.13-RXN, RXN-8669; also called MsrA; methionine S-oxide reductase (S-form oxidizing); methionine S-oxide reductase (ambiguous); methionine sulfoxide reductase (ambiguous)
H2O + Ox-Thioredoxin + Protein-L-methionine <=> Protein-L-Methionine-S-Oxides + Red-Thioredoxin
  peptide methionine sulfoxide reductase, rxn25060; EC 1.8.4.11; MetaCyc RXN-8668; also called MsrA; methionine S-oxide reductase (S-form oxidizing); methionine S-oxide reductase (ambiguous); methionine sulfoxide reductase (ambiguous)
H2O + Ox-Thioredoxin + Protein-L-methionine <=> Protein-L-Methionine-S-Oxides + Red-Thioredoxin
  RXN-8668.d, rxn38463; EC 1.8.4.11; MetaCyc RXN-8668; also called MsrA; methionine S-oxide reductase (S-form oxidizing); methionine S-oxide reductase (ambiguous); methionine sulfoxide reductase (ambiguous); obsolete duplicate of rxn25060
H2O + L-Methionine + Ox-Thioredoxin <=> L-Methionine (S)-S-oxide + Red-Thioredoxin
  RXN-8669.d, rxn38464; EC 1.8.4.11, 1.8.4.13; MetaCyc 1.8.4.13-RXN, RXN-8669; also called MsrA; methionine S-oxide reductase (S-form oxidizing); methionine S-oxide reductase (ambiguous); methionine sulfoxide reductase (ambiguous); obsolete duplicate of rxn17271
H2O + Ox-Thioredoxin + Protein-L-methionine <=> Red-Thioredoxin + Protein-L-methionine-S-S-oxides
  unnamed reaction, rxn45654; EC 1.8.4.11; MetaCyc RXN-8668
H2O + trdox + Peptide-L-methionine <=> trdrd + Peptide-L-methionine (R)-S-oxide
  peptide-methionine:thioredoxin-disulfide S-oxidoreductase, rxn07438; EC 1.8.4.12; KEGG R07607
H2O + Ox-Thioredoxin + Protein-L-methionine <=> Protein-L-methionine-R-S-oxides + Red-Thioredoxin
  methionine S-oxide reductase (R-form oxidizing), rxn17270; EC 1.8.4.12; MetaCyc 1.8.4.12-RXN; also called MsrB; PilB; SelR; SelX
H2O + L-Methionine + trdox <=> L-Methionine S-oxide + trdrd
  L-methionine:oxidized-thioredoxin S-oxidoreductase, rxn06077; EC 1.8.4.13, 1.8.4.14; KEGG R02025; BiGG METSR-S1; also called L-methionine-S-oxide reductase (trdrd)
H2O + L-Methionine + trdox <=> trdrd + L-Methionine (R)-S-oxide
  L-methionine:thioredoxin-disulfide S-oxidoreductase [L-methionine (R)-S-oxide-forming], rxn07439; EC 1.8.4.14; KEGG R07608; BiGG METSOXR2; also called (R)-S-oxide-forming]; L-methionine-R-sulfoxide reductase; L-methionine:thioredoxin-disulfide S-oxidoreductase [L-methionine
H2O + L-Methionine + Ox-Thioredoxin <=> L-Methionine (R)-S-oxide + Red-Thioredoxin
  free-methionine (R)-S-oxide reductase, rxn17272; EC 1.8.4.14; MetaCyc 1.8.4.14-RXN; also called FRMsr; L-methionine (R)-S-oxide reductase; L-methionine:thioredoxin-disulfide S-oxidoreductase [L-methionine (R)-S-oxide-forming]; fRMsr